Pathway figure: Chromosome-Level Genome of the Camphor Tree and the Underlying Genetic and Climatic Factors for Its Top-Geoherbalism
Paper: A Chromosome-Level Genome of the Camphor Tree and the Underlying Genetic and Climatic Factors for Its Top-Geoherbalism. Rihong Jiang, et al. Front Plant Sci. 2022;13:827890. PMC9112071, F6
Automatic matches of the figure's words to Homo sapiens gene names (unchecked): KLHL27, MVD, MVK

Caption: Biosynthetic pathways of monoterpenoids and sesquiterpenoids. Relative expression profiling of genes involved in volatile terpenoid biosynthesis among the four planting locations (Qinzhou, Nanning, Baise and Liuzhou). Gene expression was extracted from the combined differentially expressed gene (DEG) set (Liuzhou vs. Qinzhou, Liuzhou vs. Nanning, Baise vs. Qinzhou and Baise vs. Nanning). MEP, mevalonate pathway; MEP, methylerythritol phosphate pathway; ACAT, acyl-coenzyme A-cholesterol acyl-transferase; HMGS, hydroxymethylglutaryl coenzyme A synthase; HMGR, hydroxymethylglutaryl coenzyme A reductase; MVK, mevalonate kinase; PMK, phospho-mevalonate kinase; MVD, mevalonate diphosphate decarboxylase; DXS, 1-deoxy-D-xylulose 5-phosphate synthase; DXR, 1-deoxy-D-xylulose 5-phosphate reductoisomerase; MCT, 2-C-methyl-D-erythritol-4-phosphate cytidylyltransferase; CMK, 4-(cytidine-5-diphospho)-2-C- methyl-D-erythritol kinase; MDS, 2-C-methyl-D-erythritol-2,4-cyclodiphosphate synthase; HDS, (E)-4-hydroxy-3-methyl-but-2-enyl-pyrophosphate synthase; HDR, (E)-4-hydroxy-3-methyl-but-2-enyl-pyrophosphate reductase.
